AXL (AXL receptor tyrosine kinase, AXL, UniProt P30530)

Organism: Homo sapiens
EC: 2.7.10.1

Function:
ATP + a [protein]-L-tyrosine = ADP + a [protein]-L-tyrosine phosphate

Regulation:
AXL activates (+) VEGFR2